Pathway figure: Radiation can directly or indirectly affect lipids and mitochondria through ROS
Paper: Research on the mechanisms of natural products in radiation protection. Xiaoxue Li, et al. Front Bioeng Biotechnol. 2025;13(NA). PMC12415057, F2
Possible Homo sapiens genes, matched automatically to the figure's text: IGF1, PIK3CA, PIK3CB, PIK3CD, PIK3CG, PIK3R3, PIK3R4, PIK3R5, PIK3R6, PIK3R1, PIK3R2, AKT1, AKT2, AKT3, NFKB1

Caption: Radiation can directly or indirectly affect lipids and mitochondria through ROS. Radiation causes the decomposition of water molecules and oxygen produced by the mitochondrial respiratory chain into ROS, leading to lipid oxidation, and further activates the NF-κB and PI3K/Akt signaling pathways to generate inflammatory factors. IGF-1 can enhance the antioxidant capacity of mitochondria; Created in https://BioRender.com
